EC 3.1.1.7: acetylcholinesterase

Other names: choline esterase I; cholinesterase; true cholinesterase
Class: Hydrolases (EC 3.-.-.-) > Acting on ester bonds (EC 3.1.-.-) > Carboxylic ester hydrolases (EC 3.1.1.-)
Reaction catalysed:
- acetylcholine + H2O = choline + acetate + H(+)
Rhea reactions: acetylcholine + H2O = choline + acetate + H(+) (RHEA:17561)
Comments:
- Acts on a variety of acetic esters.
- Also catalyzes transacetylations.

Swiss-Prot proteins (26 in 25 organisms):
- Anopheles gambiae (African malaria mosquito): Ace (Q869C3)
- Anopheles stephensi (Indo-Pakistan malaria mosquito): P56161
- Bos taurus (Bovine): ACHE (P23795)
- Bungarus fasciatus (Banded krait) (Pseudoboa fasciata): ACHE (Q92035)
- Caenorhabditis briggsae: ace-1 (Q27459), ace-4 (Q9NDG8)
- Caenorhabditis elegans: ace-1 (P38433)
- Culex pipiens (House mosquito): ACHE1 (Q86GC8)
- Culex pipiens pipiens (Northern house mosquito): ACE-1 (Q867X3)
- Culex quinquefasciatus (Southern house mosquito) (Culex pungens): ACE-1 (Q867X2)
- Culex torrentium (Mosquito): ACE-1 (Q86GC9)
- Danio rerio (Zebrafish) (Brachydanio rerio): ache (Q9DDE3)
- Drosophila melanogaster (Fruit fly): Ace (P07140)
- Electrophorus electricus (Electric eel) (Gymnotus electricus): ache (O42275)
- Felis catus (Cat) (Felis silvestris catus): ACHE (O62763)
- Gallus gallus (Chicken): ACHE (P36196)
- Homo sapiens (Human): ACHE (P22303)
- Leptinotarsa decemlineata (Colorado potato beetle) (Doryphora decemlineata): Q27677
- Mus musculus (Mouse): Ache (P21836)
- Myxine glutinosa (Atlantic hagfish): ache (Q92081)
- Naja oxiana (Central Asian cobra) (Oxus cobra): ACHE (Q7LZG1)
- Oryctolagus cuniculus (Rabbit): ACHE (Q29499)
- Rattus norvegicus (Rat): Ache (P37136)
- Tetronarce californica (Pacific electric ray) (Torpedo californica): ache (P04058)
- Torpedo marmorata (Marbled electric ray): ache (P07692)
- Trittame loki (Brush-footed trapdoor spider): W4VSJ0
